Ligand: renzapride
Type: synthetic organic

Targets:
- 5-HT4 receptor [Htr4] (agonist, full agonist; pKi 6.6-7.6; rat; PMID 8813606, 9225293)
- 5-HT4 receptor [Htr4] (agonist, full agonist; pKi 6.9; mouse; PMID 8946946)
- 5-HT4 receptor [HTR4] (agonist, full agonist; pKi 5.9-6.8; human; PMID 7796807, 9603189, 9351641, 11218067, 10683202, 11030734)